cis-4,5-dihydroxy-4,5-dihydropyrene:NAD+ 4,5-oxidoreductase
KEGG reaction R09162

## Equation
cis-4,5-Dihydroxy-4,5-dihydropyrene + NAD+ <=> 4,5-Dihydroxypyrene + NADH + H+

## Compounds
NAD+ (C00003, C21H28N7O14P2)
NADH (C00004, C21H29N7O14P2)
H+ (C00080, H)
cis-4,5-Dihydroxy-4,5-dihydropyrene (C18249, C16H12O2)
4,5-Dihydroxypyrene (C18250, C16H10O2)

## Substrate-product pairs
NAD+ / NADH (RC00001)
cis-4,5-Dihydroxy-4,5-dihydropyrene / 4,5-Dihydroxypyrene (RC02454)

## Pathways
Polycyclic aromatic hydrocarbon degradation (map00624)
Microbial metabolism in diverse environments (map01120)

## Enzymes
cis-1,2-dihydro-1,2-dihydroxynaphthalene dehydrogenase (EC 1.3.1.29)

## Orthologs
cis-1,2-dihydro-1,2-dihydroxynaphthalene/dibenzothiophene dihydrodiol dehydrogenase (nahB, doxE, K14582)
